MAPKAPK3: innate immunity interactions
Curated in InnateDB. Organism: Homo sapiens.

- MAPK14 interacts with MAPKAPK3 (physical association). anti tag coimmunoprecipitation, PMID 11157753; pull down, PMID 11157753; affinity chromatography technology, PMID 11157753; proximity ligation assay, PMID 25241761; affinity chromatography technology, PMID 23602568; affinity chromatography technology, PMID 23455922
- MAPKAPK3 physically interacts with MAPK14 (physical interaction). gst pull down, epithelial cell, cervical cancer cell line, PMID 8626550; two hybrid, PMID 8626550; gst pull down, epithelial cell, cervical cancer cell line, PMID 10581204; pull down, PMID 11157753
- Phosphorylation of MAPKAPK3 by MAPK14 (phosphorylation reaction; MAPK14 as enzyme, MAPKAPK3 as enzyme target). in-gel kinase assay, PMID 11157753
- Phosphorylation of MAPKAPK3 by MAPK14 (phosphorylation; MAPK14 as enzyme, MAPKAPK3 as enzyme target). in-gel kinase assay, epithelial cell, cervical cancer cell line, PMID 10581204